# NrdR - Alcaligenaceae

Organism: Alcaligenaceae
Source: RegPrecise 3
Regulator type: Transcription factor
Regulation mode: repressor
Genomes: Bordetella bronchiseptica RB50 (2 genes); Bordetella petrii DSM 12804 (2 genes); Bordetella avium 197N (2 genes)
Most common sites: TCACTAGAATTAGTGC, ACACTACATCTTGTGG, ACACTATATGTAGTGG, ACACTATATATTGTGT

Regulated gene orthologs, most conserved first:
- nrdA (Ribonucleotide reductase of class Ia (aerobic), alpha subunit (EC 1.17.4.1)): 3 of 3 genomes (BB4376, Bpet0583, BAV2982)
- nrdB (Ribonucleotide reductase of class Ia (aerobic), beta subunit (EC 1.17.4.1)): 3 of 3 genomes (BB4377, Bpet0582, BAV2983)

Biological process: Deoxyribonucleotide biosynthesis
Effector: Deoxyribonucleotides
Regulator family: NrdR
